One subsystem of OptFlux repository model iTO977, a genome-scale metabolic model of Saccharomyces cerevisiae S288C: 32 reactions and 26 genes.

1. Mevalonate kinase, EC 2.7.1.36
   (R)-mevalonate_C6H12O4 + CTP_C9H16N3O14P3 => CDP_C9H15N3O11P2 + (R)-5-phosphomevalonate_C6H13O7P  (cytoplasm)
   Genes: ERG12

2. Phosphomevalonate kinase, EC 2.7.4.2
   (R)-5-phosphomevalonate_C6H13O7P + ATP_C10H16N5O13P3 => (R)-5-diphosphomevalonate_C6H14O10P2 + ADP_C10H15N5O10P2  (cytoplasm)
   Genes: ERG8

3. Diphosphomevalonate decarboxylase, EC 4.1.1.33
   (R)-5-diphosphomevalonate_C6H14O10P2 + ATP_C10H16N5O13P3 => CO2_CO2 + phosphate_H3O4P + isopentenyl diphosphate_C5H12O7P2 + ADP_C10H15N5O10P2  (cytoplasm)
   Genes: MVD1

4. Dimethylallyltranstransferase, EC 2.5.1.1
   dimethylallyl diphosphate_C5H12O7P2 + isopentenyl diphosphate_C5H12O7P2 => geranyl diphosphate_C10H20O7P2 + diphosphate_H4O7P2  (cytoplasm)
   Genes: ERG20

5. Geranyltranstransferase, EC 2.5.1.10
   geranyl diphosphate_C10H20O7P2 + isopentenyl diphosphate_C5H12O7P2 => diphosphate_H4O7P2 + 2-trans,6-trans-farnesyl diphosphate_C15H28O7P2  (cytoplasm)
   Genes: ERG20

6. Squalene synthetase, EC 2.5.1.21
   2 2-trans,6-trans-farnesyl diphosphate_C15H28O7P2 => diphosphate_H4O7P2 + presqualene diphosphate_C30H52O7P2  (cytoplasm)
   Genes: ERG9

7. Squalene synthetase, EC 2.5.1.21
   presqualene diphosphate_C30H52O7P2 + NADPH_C21H30N7O17P3 => diphosphate_H4O7P2 + NADP(+)_C21H28N7O17P3 + squalene_C30H50  (cytoplasm)
   Genes: ERG9

8. 3-hydroxy-3-methylglutaryl-coenzyme A reductase 1, EC 1.1.1.34
   (R)-mevalonate_C6H12O4 + 2 NADP(+)_C21H28N7O17P3 + coenzyme A_C21H36N7O16P3S <=> (S)-3-hydroxy-3-methylglutaryl-CoA_C27H44N7O20P3S + 2 NADPH_C21H30N7O17P3  (cytoplasm)
   Genes: HMG2 or HMG1

9. Hydroxymethylglutaryl-CoA synthase, EC 2.3.3.10
   coenzyme A_C21H36N7O16P3S + (S)-3-hydroxy-3-methylglutaryl-CoA_C27H44N7O20P3S <=> acetyl-CoA_C23H38N7O17P3S + acetoacetyl-CoA_C25H40N7O18P3S  (cytoplasm)
   Genes: ERG13

10. 3-keto-steroid reductase, EC 1.1.1.270
   intermediate methylzymosterol II + NADPH_C21H30N7O17P3 => NADP(+)_C21H28N7O17P3 + 4alpha-methylzymosterol_C28H46O  (cytoplasm)
   Genes: ERG27

11. C-4 methylsterol oxidase, EC 1.14.13.72
   4alpha-methylzymosterol_C28H46O + 3 oxygen => intermediate zymosterol I  (cytoplasm)
   Genes: ERG25

12. Sterol-4-alpha-carboxylate 3-dehydrogenase, decarboxylating, EC 1.1.1.170
   intermediate zymosterol I => CO2_CO2 + intermediate zymosterol II  (cytoplasm)
   Genes: ERG26

13. 3-keto-steroid reductase, EC 1.1.1.270
   intermediate zymosterol II + NADPH_C21H30N7O17P3 => NADP(+)_C21H28N7O17P3 + zymosterol_C27H44O  (cytoplasm)
   Genes: ERG27

14. Sterol 24-C-methyltransferase, EC 2.1.1.41
   zymosterol_C27H44O + S-adenosyl-L-methionine_C15H22N6O5S => fecosterol_C28H46O + S-adenosyl-L-homocysteine_C14H20N6O5S  (cytoplasm)
   Genes: ERG6

15. C-8 sterol isomerase, EC 5.-.-.-
   fecosterol_C28H46O => episterol_C28H46O  (cytoplasm)
   Genes: ERG2

16. C-5 sterol desaturase, EC 1.3.3.-
   episterol_C28H46O + oxygen + NADPH_C21H30N7O17P3 => NADP(+)_C21H28N7O17P3 + 5,7,24(28)-ergostatrienol_C28H45O  (cytoplasm)
   Genes: ERG3

17. Cytochrome P450 61, EC 1.14.14.-
   5,7,24(28)-ergostatrienol_C28H45O + oxygen + NADPH_C21H30N7O17P3 => NADP(+)_C21H28N7O17P3 + ergosta-5,7,22,24(28)-tetraen-3beta-ol_C28H42O  (cytoplasm)
   Genes: ERG5

18. Delta(24(24(1)))-sterol reductase, EC 1.3.1.71
   ergosta-5,7,22,24(28)-tetraen-3beta-ol_C28H42O + NADPH_C21H30N7O17P3 => NADP(+)_C21H28N7O17P3 + ergosterol_C28H44O  (cytoplasm)
   Genes: ERG4

19. Sterol O-acyltransferase 2, EC 2.3.1.26
   acyl CoAs + ergosterol_C28H44O => coenzyme A_C21H36N7O16P3S + ergosterol ester_C29H43O2R  (cytoplasm)
   Genes: ARE2

20. Sterol esterase 2, EC 3.1.1.13
   ergosterol ester_C29H43O2R => acyl acids + ergosterol_C28H44O  (cytoplasm)
   Genes: YEH2

21. Sterol O-acyltransferase 1, EC 2.3.1.26
   acyl CoAs + ergosterol_C28H44O => coenzyme A_C21H36N7O16P3S + ergosterol-ester  (cytoplasm)
   Genes: ARE1

22. Sterol esterase 1
   ergosterol-ester => acyl acids + ergosterol_C28H44O  (cytoplasm)
   Genes: TGL1 or YEH1

23. Squalene monooxygenase, EC 1.14.13.132
   squalene_C30H50 + oxygen + NADPH_C21H30N7O17P3 => (S)-2,3-epoxysqualene_C30H50O + NADP(+)_C21H28N7O17P3  (cytoplasm)
   Genes: ERG1

24. Lanosterol synthase, EC 5.4.99.7
   (S)-2,3-epoxysqualene_C30H50O => lanosterol_C30H50O  (cytoplasm)
   Genes: ERG7

25. Cytochrome P450 51, EC 1.14.13.70
   lanosterol_C30H50O + 3 oxygen + 3 NADPH_C21H30N7O17P3 => 3 NADP(+)_C21H28N7O17P3 + 4,4-dimethylcholesta-8,14,24-trienol_C29H46O  (cytoplasm)
   Genes: ERG11

26. C-14 sterol reductase, EC 1.3.1.70
   4,4-dimethylcholesta-8,14,24-trienol_C29H46O + NADPH_C21H30N7O17P3 => NADP(+)_C21H28N7O17P3 + 4,4-dimethylzymosterol_C29H48O  (cytoplasm)
   Genes: ERG24

27. C-4 methylsterol oxidase, EC 1.14.13.72
   4,4-dimethylzymosterol_C29H48O + 3 oxygen => intermediate methylzymosterol I  (cytoplasm)
   Genes: ERG25

28. Sterol-4-alpha-carboxylate 3-dehydrogenase, decarboxylating, EC 1.1.1.170
   intermediate methylzymosterol I => CO2_CO2 + intermediate methylzymosterol II  (cytoplasm)
   Genes: ERG26

29. Isopentenyl-diphosphate Delta-isomerase, EC 5.3.3.2
   isopentenyl diphosphate_C5H12O7P2 <=> dimethylallyl diphosphate_C5H12O7P2  (cytoplasm)
   Genes: IDI1

30. Mevalonate kinase, EC 2.7.1.36
   (R)-mevalonate_C6H12O4 + ATP_C10H16N5O13P3 => (R)-5-phosphomevalonate_C6H13O7P + ADP_C10H15N5O10P2  (cytoplasm)
   Genes: ERG12

31. Mevalonate kinase, EC 2.7.1.36
   UTP_C9H15N2O15P3 + (R)-mevalonate_C6H12O4 => (R)-5-phosphomevalonate_C6H13O7P + UDP_C9H14N2O12P2  (cytoplasm)
   Genes: ERG12

32. Mevalonate kinase, EC 2.7.1.36
   (R)-mevalonate_C6H12O4 + GTP_C10H16N5O14P3 => GDP_C10H15N5O11P2 + (R)-5-phosphomevalonate_C6H13O7P  (cytoplasm)
   Genes: ERG12

Genes: ERG27, ERG12, ERG2, ERG1, ERG4, ERG3, ERG6, ERG5, ERG8, ERG7, ERG11, ERG24, MVD1, ERG20, ERG25, ARE2, ARE1, YEH2, TGL1, YEH1, ERG9, HMG2, HMG1, ERG13, IDI1, ERG26

Subsystem: Sterol biosynthesis